Caption: (A) The Notch signaling pathway. (B, C) Notch regulates the self-renewal and the differentiation of Lgr5 stem cells in (B) the small intestine and (C) the stomach as shown in Demitrack et al ().
Paper: Stomaching Notch. Xiaolei Yin, et al. EMBO J. 2015 Oct 14;34(20):2489-2491. PMC4609181, F1
Pathway figure: Stomaching Notch
